DUMP biosynthesis in Bdellovibrio bacteriovorus (strain ATCC 15356 / DSM 50701 / NCIMB 9529 / HD100)

Class: Pyrimidine metabolism

Sub-pathway: dUMP from dCTP (dUTP route)
Step 2 of 2: Deoxyuridine 5'-triphosphate nucleotidohydrolase, gene dut (Bd1553), UniProt P61906, EC 3.6.1.23
  dUTP + H2O = dUMP + diphosphate + H(+) [RHEA:10248]
  Cofactors: Mg(2+)
  Evidence for the pathway: by sequence model
